Organism: Homo sapiens
Location: Membrane; Single-pass type I membrane protein
General function: Involved in receptor activity
Specific function: Receptor for class I MHC antigens. Recognizes a broad spectrum of HLA-A, HLA-B, HLA-C and HLA-G alleles. Involved in the down-regulation of the immune response and the development of tolerance. Competes with CD8A for binding to class I MHC antigens. Inhibits FCGR1A-mediated phosphorylation of cellular proteins and mobilization of intracellular calcium ions

## Associated metabolites
Calcium

## References
PMID 15489334, PMID 15057824, PMID 9842885, PMID 9548455, PMID 11875462, PMID 12853576, PMID 12390682

Protein: Leukocyte immunoglobulin-like receptor subfamily B member 2 (gene LILRB2, UniProt Q8N423, HMDBP07780, locus 19q13.4); also called CD85 antigen-like family member D, CD85d antigen, ILT-4, Immunoglobulin-like transcript 4, LIR-2, Leukocyte immunoglobulin-like receptor 2, MIR-10, Monocyte/macrophage immunoglobulin-like receptor 10